2-Dehydro-3,6-dideoxy-6-sulfo-D-gluconate
KEGG compound C21180
Also called: 2-Keto-3,6-dideoxy-6-sulfogluconate

[Properties]
  Formula: C6H10O8S
  Exact mass: 242.0096
  Mol weight: 242.21

[Reactions]
  2-Dehydro-3,6-dideoxy-6-sulfo-D-gluconate <=> (2S)-3-Sulfolactaldehyde + Pyruvate (R11213, EC 4.1.2.58)
  6-Deoxy-6-sulfo-D-gluconate <=> 2-Dehydro-3,6-dideoxy-6-sulfo-D-gluconate + H2O (R11214, EC 4.2.1.162)

[Pathways]
  Sulfoquinovose metabolism (map00566)
  Metabolic pathways (map01100)

[Modules]
  Sulfoquinovose degradation, sulfoglycolytic Entner-Doudoroff pathway, sulfoquinovose => (S)-3-sulfolactate (M01050)

[Cross-references]
  PubChem: 315431303
